DUMP biosynthesis in Campylobacter jejuni (strain RM1221)

Class: Pyrimidine metabolism

Sub-pathway: dUMP from dCTP (dUTP route)
Step 1 of 2: dCTP deaminase, gene dcd (CJE1484), UniProt Q5HTB5, EC 3.5.4.13
  dCTP + H2O + H(+) = dUTP + NH4(+) [RHEA:22680]
  Function: Catalyzes the deamination of dCTP to dUTP.
  Evidence for the pathway: by sequence model
